Sec24c (MGI:MGI:1919746)
Organism: Mus musculus
Type: Gene Ontology causal activity model

Annotated activities:
- Sec24c acts causally upstream of or within in utero embryonic development [mutant phenotype: PMID 24876386]